A KEGG ortholog group

## Functional classification
  KEGG Orthology (KO) > Brite Hierarchies > Protein families: genetic information processing > Chromosome and associated proteins
  KEGG Orthology (KO) > Brite Hierarchies > Protein families: signaling and cellular processes > Cilium and associated proteins
  Chromosome and associated proteins > Eukaryotic type > Centrosome formation proteins > Centriole proteins
  Chromosome and associated proteins > Eukaryotic type > Centrosome formation proteins > Centrosome duplication proteins > Centriole replication proteins
  Cilium and associated proteins > Primary cilia and associated proteins > Other primary cilia associated proteins

This ortholog is centrosomal protein CEP110.
KEGG ortholog K16453
Symbol: CCP110, CEP110

## Genes in model organisms
  Homo sapiens (human): CCP110
  Mus musculus (house mouse): Ccp110
  Drosophila melanogaster (fruit fly): Cp110
  Rattus norvegicus (rat): Ccp110
  Danio rerio (zebrafish): cp110

## References
  Kleylein-Sohn J et al. Plk4-induced centriole biogenesis in human cells. Dev Cell 13:190-202 (2007) doi:10.1016/j.devcel.2007.07.002
  Spektor A et al. Cep97 and CP110 suppress a cilia assembly program. Cell 130:678-90 (2007) doi:10.1016/j.cell.2007.06.027
